MNXR201336: reaction in the MetaNetX namespace

Reaction: reduced [NADPH--hemoprotein reductase] (MNXM1090405) + cathasterone (MNXM45839) + O2 (MNXM735438) = oxidized [NADPH--hemoprotein reductase] (MNXM1090406) + teasterone (MNXM740746) + H2O (WATER)
Not balanced or not checked.

The same reaction in each source database:
- Rhea 69815: cathasterone + reduced [NADPH--hemoprotein reductase] + O2 = teasterone + oxidized [NADPH--hemoprotein reductase] + H2O + H(+)
